# yybP-ykoY regulon

Organism: Streptococcus suis 05ZYH33
Source: RegPrecise 3
Regulator type: RNA regulatory element
Size: 2 genes in 1 operons
Method: comparative genomics reconstruction; positions are relative to the first gene's start codon

Regulated operons:
Operon atcL-atcL
  Element: AGTTAACAAATCGAG... at -220 (score 50.6)
  atcL (SSU05_1419): Calcium-transporting ATPase (EC 3.6.3.8)
  atcL (SSU05_1418): Calcium-transporting ATPase (EC 3.6.3.8)

Regulator family: RF00080
Regulog: yybP-ykoY - Streptococcaceae
